Pathway figure: Insights into the Mechanochemical Synthesis of MOF-74
Paper: Insights into the Mechanochemical Synthesis of MOF-74. Jethro Beamish-Cook, et al. Cryst Growth Des. 2021 May 5;21(5):3047-3055. PMC8273859, F7

Caption: Reaction pathway for the mechanochemical reaction between H4DHTA and ZnO (1:2 ratio) in the presence of (a) a small amount of water and (b) a small amount of DMF.
